ORM1 (SGD:S000003270)
Organism: Saccharomyces cerevisiae S288C
Type: Gene Ontology causal activity model

Annotated activities:
- ORM1 has no recorded molecular function [no data found: GO_REF:0000015]
- ORM1 acts in negative regulation of sphingolipid biosynthetic process [genetic interaction, mutant phenotype, physical interaction: PMID 20182505]
- ORM1 acts in intracellular triglyceride homeostasis [genetic interaction: PMID 42121915]
- ORM1 acts in response to unfolded protein [mutant phenotype: PMID 12093374]
Other statements:
- ORM1 (located in endoplasmic reticulum) [direct assay: PMID 20182505]
- ORM1 (located in endoplasmic reticulum) [high throughput direct assay: PMID 14562095]
- ORM1 (located in endoplasmic reticulum) [high throughput direct assay: PMID 26928762]
- ORM1 (part of serine palmitoyltransferase complex) [direct assay: PMID 20182505]